MNXR167631: RXN-13443.c.plantexp.NADP_NADPH

Reaction: H(+) (MNXM1) + 3-oxo-(7Z,10Z,13Z,16Z,19Z)-docosapentaenoyl-CoA (MNXM730960) + NADPH (MNXM738702) = NADP(+) (MNXM5) + (3R)-hydroxy-(7Z,10Z,13Z,16Z,19Z)-docosapentaenoyl-CoA (MNXM97393)
Mass and charge balanced.
Compounds:
- H(+) (MNXM1; mnx:PROTON), H, charge 1, SMILES [H+]
- 3-oxo-(7Z,10Z,13Z,16Z,19Z)-docosapentaenoyl-CoA (MNXM730960; chebi:73863), C43H62N7O18P3S, charge -4, SMILES CC/C=C\C/C=C\C/C=C\C/C=C\C/C=C\CCCC(=O)CC(=O)SCCNC(=O)CCNC(=O)[C@H](O)C(C)(C)COP(=O)([O-])OP(=O)([O-])OC[C@H]1O[C@@H](N2C=NC3=C2N=CN=C3N)[C@H](O)[C@@H]1OP(=O)([O-])[O-]
- NADPH (MNXM738702; chebi:57783), C21H26N7O17P3, charge -4, SMILES NC(=O)C1=CN([C@@H]2O[C@H](COP(=O)([O-])OP(=O)([O-])OC[C@H]3O[C@@H](N4C=NC5=C4N=CN=C5N)[C@H](OP(=O)([O-])[O-])[C@@H]3O)[C@@H](O)[C@H]2O)C=CC1
- NADP(+) (MNXM5; chebi:58349), C21H25N7O17P3, charge -3, SMILES NC(=O)C1=CC=C[N+]([C@@H]2O[C@H](COP(=O)([O-])OP(=O)([O-])OC[C@H]3O[C@@H](N4C=NC5=C4N=CN=C5N)[C@H](OP(=O)([O-])[O-])[C@@H]3O)[C@@H](O)[C@H]2O)=C1
- (3R)-hydroxy-(7Z,10Z,13Z,16Z,19Z)-docosapentaenoyl-CoA (MNXM97393; chebi:76460), C43H64N7O18P3S, charge -4, SMILES CC/C=C\C/C=C\C/C=C\C/C=C\C/C=C\CCC[C@@H](O)CC(=O)SCCNC(=O)CCNC(=O)[C@H](O)C(C)(C)COP(=O)([O-])OP(=O)([O-])OC[C@H]1O[C@@H](N2C=NC3=C2N=CN=C3N)[C@H](O)[C@@H]1OP(=O)([O-])[O-]
EC numbers: 1.1.1.100 (3-oxoacyl-[acyl-carrier-protein] reductase)

The same reaction in each source database:
- Rhea 39459: 3-oxo-(7Z,10Z,13Z,16Z,19Z)-docosapentaenoyl-CoA + NADPH + H(+) = (3R)-hydroxy-(7Z,10Z,13Z,16Z,19Z)-docosapentaenoyl-CoA + NADP(+)
- ModelSEED rxn37627 (RXN-13443.c.plantexp.NADP_NADPH): NADPH + H+ + 3-oxo-docosapentaenoyl-CoA = NADP + 3-hydroxy-docosapentaenoyl-CoA
